Curated chemical-gene interactions, Comparative Toxicogenomics Database
Organism: Homo sapiens

The compound results in increased expression of protein:
- TNFRSF10B, TP53 (PMID 18092340)
- ABCB1 (PMID 15239124)
- BAX (PMID 11699414)
- CDKN1A (PMID 16039525)
- MYC (PMID 8822937)
- RAD51 (PMID 10473103)

The compound results in increased expression of mRNA:
- BBC3, MDM2 (PMID 17476690)
- BIK, LIF (PMID 26198647)
- SFN, TNFRSF10B (PMID 18092340)
- FAS (PMID 11675354)

The compound results in decreased expression of mRNA:
- AKR1B10, AKR1C2, ASF1A, FBXO30 (PMID 26198647)
- BCL2 (PMID 8822937)
- H4C3 (PMID 15556009)

The compound affects the expression of mRNA:
- BIRC5 (PMID 17476690)
- HLA-DPA1 (PMID 25811541)
- MYC (PMID 8822937)
- PDK4 (PMID 32870474)
- TNFRSF10A (PMID 14614459)

The compound results in decreased expression of protein:
- BCL2 (PMID 11699414)
- H4C3 (PMID 15556009)

The compound results in increased activity of protein:
- CASP3, CASP8 (PMID 11675354)

The compound analog results in decreased activity of protein:
- GSTA1 (PMID 11115505)

The compound binds to protein:
- GSTP1 (PMID 18511072)

The compound analog results in increased phosphorylation of protein:
- H2AX (PMID 16861886)

The compound results in increased phosphorylation of protein:
- H2AX (PMID 32482060)

The compound analog results in decreased expression of mRNA:
- H4C3 (PMID 16861886)

The compound affects the expression of protein:
- TNFRSF10B (PMID 14614459)

The compound affects the activity of protein:
- TP53 (PMID 35435491)

The compound results in increased expression of:
- TP53 (PMID 8822937)

Interactions in context:
- ABCC1 protein affects the export of the compound analog (PMID 11115505, 14569069)
- ABCC1 protein results in decreased susceptibility to the compound (PMID 10900222, 11115505)
- ABCC1 protein results in increased susceptibility to the compound (PMID 12504668)
- buthionine sulfoximine ethyl ester promotes the reaction [ABCC1 protein results in increased susceptibility to the compound] (PMID 12504668)
- GSTP1 protein promotes the reaction [ABCC1 protein results in decreased susceptibility to the compound] (PMID 10900222)
- ABCC2 protein affects the export of the compound analog (PMID 14569069)
- ABCC2 protein promotes the reaction [GSTA1 protein results in decreased susceptibility to the compound] (PMID 14569069)
- IL4 protein inhibits the reaction [the compound results in decreased expression of BCL2 protein] (PMID 8822937)
- BIRC2 protein results in decreased susceptibility to the compound (PMID 10815900)
- the compound promotes the reaction [lipopolysaccharide, E coli O55-B5 results in increased secretion of CCL2 protein] (PMID 36416909)
- CDA protein results in decreased susceptibility to the compound (PMID 10830723)
- the compound analog results in increased phosphorylation of and results in decreased activity of CDK1 protein (PMID 16861886)
- DHFR protein polymorphism results in decreased susceptibility to the compound (PMID 12872145)
- FANCC protein results in increased susceptibility to the compound (PMID 16243825)
- FANCG protein results in increased susceptibility to the compound (PMID 16243825)
- [GCLC protein co-treated with GCLM protein] results in decreased susceptibility to the compound (PMID 10900222)
- GSTA1 protein affects the metabolism of [the compound co-treated with Glutathione] (PMID 11115505)
- GSTA1 protein results in decreased susceptibility to the compound (PMID 11115505, 14569069)
- GSTM1 protein results in decreased susceptibility to the compound (PMID 15044619, 20067466)
- GSTP1 gene affects the susceptibility to the compound (PMID 11071881)
- GSTP1 protein results in decreased susceptibility to the compound (PMID 10900222)
- GSTP1 protein results in increased metabolism of the compound (PMID 11071881)
- IL4 protein inhibits the reaction [[Theophylline co-treated with the compound] results in increased expression of MYC protein] (PMID 8822937)
- IL4 protein inhibits the reaction [[Theophylline co-treated with the compound] results in increased expression of TP53] (PMID 8822937)
- Buthionine Sulfoximine inhibits the reaction [[KEAP1 gene mutant form results in increased activity of NFE2L2] which results in decreased susceptibility to the compound] (PMID 19608619)
- [KEAP1 gene mutant form results in increased activity of NFE2L2] which results in decreased susceptibility to the compound (PMID 19608619)
- [Theophylline co-treated with the compound] results in increased expression of MYC protein (PMID 8822937)
- NFE2L2 gene mutant form results in increased susceptibility to the compound (PMID 19608619)
- [Theophylline co-treated with the compound] results in increased expression of TP53 (PMID 8822937)

Effects on cell and tissue processes:
- the compound promotes the reaction [nutlin 3 results in increased apoptotic process], in B-Lymphocytes, Tumor Cells, Cultured (PMID 16439677)
- the compound promotes the reaction [Theophylline results in increased apoptotic process], in B-Lymphocytes (PMID 8822937)
- the compound results in increased apoptotic process, in Lymphocytes (PMID 8152273)
- the compound results in increased apoptotic process, in B-Lymphocytes (PMID 15370247, 8822937)
- IL4 protein inhibits the reaction [the compound results in increased apoptotic process], in B-Lymphocytes (PMID 8822937)
- Theophylline promotes the reaction [the compound results in increased apoptotic process], in B-Lymphocytes (PMID 15370247, 8822937)
- the compound results in increased calcium-mediated signaling, in B-Lymphocytes (PMID 8822937)
- the compound results in increased cell death, in Thorax, Cell Line, Tumor (PMID 24518598)
- the compound results in increased cell death, in Lung, Cell Line, Tumor (PMID 24518598)
- the compound results in increased positive regulation of cell death, in Keratinocytes, Cell Line (PMID 26383629)
- the compound results in increased protein poly-ADP-ribosylation, in Keratinocytes, Cell Line (PMID 26383629)

Compound: Chlorambucil (MeSH D002699)
